# Coronary artery
Organism: Homo sapiens
Source: UniProt tissue, tissue

Members (5):
CXCR4, KCNK17, NPY4R, OR10J5, QRFP